eumelanin biosynthesis

Organism: Homo sapiens
Source: HumanCyc 17.1

Steps:
1. H+ + L-dopachrome => 5,6-dihydroxyindole + CO2 (RXN-11403)
   no enzyme is linked to this step in the database
2. 5,6-dihydroxyindole + 2 H+ + oxygen => indole-5,6-quinone + 2 H2O (RXN-11404)
   enzyme: 5,6-dihydroxyindole monooxygenase, encoded by TYR; located in membrane; evidence: experimental. Note: Tyrosinases use molecular oxygen to catalyze two different enzymatic reactions, (i) the ortho-hydroxylation of monophenols to ortho-diphenols (monophenolase, cresolase acticity) and (ii) the oxidation of ortho-diphenols to ortho-quinones (diphenolase, catecholase activity) [PMID 10820445]. In addition, the human enzyme was shown to catalyze the oxidation of a different melanin intermediate, 5,6-dihydroxyindole-2-carboxylate [PMID 11171088]. The mammalian tyrosinase is a melanocyte-specific enzyme critical for the synthesis of melanin, which takes place in a post-Golgi compartment termed the melanosome. It converts L-tyrosine to L-dopa and L-dopa to dopaquinone. Tyrosinase has been purified from human skin [PMID 6814365]. A cDNA encoding the human tyrosinase gene has been cloned and sequenced [PMID 2823263], and the chromosomal gene has been sequenced and mapped to chromosome 11 (q14-q21) [PMID 3146546, 1903356]. Expression of the human tyrosinase precursor cDNA in mouse cells led to synthesis and expression of active tyrosinase, and to stable production of melanin. [PMID 2504160, 2499655]. Oculocutaneous albinism (OCA) types 1, 2 and 3 are caused by mutations in the genes encoding tyrosinase (HS01248), tyrosinase-related protein 1 (TYRP1; also known as TRP1 and gp75), and the P protein (OCA2), respectively [PMID 2120217, 10823941, 11858948]. The P protein modulates the processing and transport of tyrosinase [PMID 8366027]. Mutations in HS01248 can also cause autosomal recessive ocular albinism (AROA), a disorder that affects vision [PMID 7704033]
3. L-dopachrome => 5,6-dihydroxyindole-2-carboxylate (EC 5.3.3.12; DOPACHROME-DELTA-ISOMERASE-RXN)
   enzyme: L-dopachrome tautomerase, encoded by DCT; located in membrane
   enzyme: Short transient receptor potential channel 1, encoded by TRPC1; located in plasma membrane
4. 2 H+ + 5,6-dihydroxyindole-2-carboxylate + oxygen => 2 H2O + indole-5,6-quinone-2-carboxylate (RXN-11406)
   enzyme: 5,6-dihydroxyindole-2-carboxylic acid oxidase, encoded by TYRP1; located in membrane
   enzyme: 5,6-dihydroxyindole-2-carboxylate monooxygenase, encoded by TYR; located in membrane; evidence: experimental, PMID 11171088. Note: Two different approaches, comparison of the catalytic activities of human melanocytic cell lines expressing the full set of melanogenic enzymes or deficient in TYRP1, and transient expression of human HS01248 and murine tyr genes in COS7 cells, were used to demonstrate that the human tyrosinase functions as a DHICA oxidase. On the other hand, in mice the product of G-11989 catalyzes this function [PMID 11171088]. Tyrosinases use molecular oxygen to catalyze two different enzymatic reactions, (i) the ortho-hydroxylation of monophenols to ortho-diphenols (monophenolase, cresolase acticity) and (ii) the oxidation of ortho-diphenols to ortho-quinones (diphenolase, catecholase activity) [PMID 10820445]. In addition, the human enzyme was shown to catalyze the oxidation of a different melanin intermediate, 5,6-dihydroxyindole-2-carboxylate [PMID 11171088]. The mammalian tyrosinase is a melanocyte-specific enzyme critical for the synthesis of melanin, which takes place in a post-Golgi compartment termed the melanosome. It converts L-tyrosine to L-dopa and L-dopa to dopaquinone. Tyrosinase has been purified from human skin [PMID 6814365]. A cDNA encoding the human tyrosinase gene has been cloned and sequenced [PMID 2823263], and the chromosomal gene has been sequenced and mapped to chromosome 11 (q14-q21) [PMID 3146546, 1903356]. Expression of the human tyrosinase precursor cDNA in mouse cells led to synthesis and expression of active tyrosinase, and to stable production of melanin. [PMID 2504160, 2499655]. Oculocutaneous albinism (OCA) types 1, 2 and 3 are caused by mutations in the genes encoding tyrosinase (HS01248), tyrosinase-related protein 1 (TYRP1; also known as TRP1 and gp75), and the P protein (OCA2), respectively [PMID 2120217, 10823941, 11858948]. The P protein modulates the processing and transport of tyrosinase [PMID 8366027]. Mutations in HS01248 can also cause autosomal recessive ocular albinism (AROA), a disorder that affects vision [PMID 7704033]
5. indole-5,6-quinone + indole-5,6-quinone-2-carboxylate => melanochrome (RXN-11408)
   no enzyme is linked to this step in the database
   follows step 2
6. melanochrome => eumelanin (RXN-11444)
   no enzyme is linked to this step in the database

Genes (4): TYR, DCT, TRPC1, TYRP1

Identifier: PWY-6498-1
Synonyms: melanochrome biosynthesis; melanogenesis
Evidence: computational, experimental
References: PMID 19374959, 8027058

Summary:
Eumelanin is a common type of melanin pigment, which is found in hair and skin. There are two types of eumelanin, black and brown, which differ by their pattern of polymer bonds. A small amount of black eumelanin in the absence of other pigments causes grey hair, while a small amount of brown eumelanin in the absence of other pigments causes yellow (blond) color hair. Spectroscopic studies of the biosynthesis of eumelanin showed that it takes place in three chromophoric phases. The first phase corresponds to the formation of the red pigment L-dopachrome (λmax 475 nm) (see L-dopachrome biosynthesis). The second phase corresponds to a purple intermediate, which was designated melanochrome, with a broad absorption maximum at 540 nm, and the third phase is characterized by a general absorption due to eumelanin. The oxidation of L-dopachrome to melanochrome occurs spontaneously in vitro but has been shown to be under enzymatic control in vivo. L-dopachrome is converted into two compounds - a spontaneous decarboxylation to 5,6-dihydroxyindole, and an enzymatic tautomerization to 5,6-dihydroxyindole-2-carboxylate [PMID 4031539]. Both of these products are then oxidized to quinones, which are polymerized to form melanochrome and eventually eumelanin. The pathway involves the activities of three related proteins, all members of the tyrosinase gene family: tyrosinase (HS01248), tyrosinase-related protein 1 (G-11989) and tyrosinase-related protein 2 (G-11991). The enzymatic activities of tyrosinase and tyrosinase-related protein 2 (L-dopachrome tautomerase) are well established. Tyrosinase is the initial, rate-limiting enzyme of melanogenesis, catalyzing the first two steps from L-tyrosine via L-dopa to dopaquinone, which goes through a series of spontaneous reactions yielding L-dopachrome (see L-dopachrome biosynthesis). Subsequently, the G-11991-encoded L-dopachrome tautomerase converts L-dopachrome into 5,6-dihydroxyindole-2-carboxylate (DHICA). The role of the third family member, G-11989, is less clear. Despite its structural similarity to Tyr and Dct, the enzymatic function of Tyrp1 is controversial and might be species-specific [PMID 11775055]. A MONOMER-15620 (DHICA oxidase) activity has been demonstrated for the murine G-11989 protein [PMID 8027058, 7813420, 7855068], but in humans HS01248 and not TYRP1 performs this function [PMID 9758418, 11171088]. As Tyr and Tyrp1 are part of the ‘melanogenic complex’ and are known to form heterodimers, it is possible that the main function of human Tyrp1 is to stabilize tyrosinase [PMID 7787879, 9822646, 18042623]. The two products of L-dopachrome oxidation, indole-5,6-quinone and indole-5,6-quinone-2-carboxylate, polymerize to form a mixture of different dimers and trimers, known under the name melanochrome. The polymerization can be induced by the presence of certain metal ions such as Ni2+ or Zn2+, but could also be catalyzed enzymatically by tyrosinase or by peroxidases. Different routes were shown to result in the formation of different compounds. For example, studies using 5,6-dihydroxyindole as substrate found that the predominant product was the 2-2'-linked dimer 2-(5,6-dihydroxy-1H-indol-2-yl)-1H-indole-5,6-diol when metal ions were added, but the 2-4'-linked dimer 2-(5,6-dihydroxy-1H-indol-4-yl)-1H-indole-5,6-diol when tyrosinase was added. When peroxidase was added to the reaction, the 2-4'-linked dimer was still formed, but a third product, the 2-7'-linked dimer 2-(5,6-dihydroxy-1H-indol-7-yl)-1H-indole-5,6-diol was also present. Similarly, when indole-5,6-quinone-2-carboxylate was used as substrate, the predominant product was the 4-4'-linked dimer 4-(2-carboxylato-5,6-dihydroxy-1H-indol-4-yl)-5,6-dihydroxy-1H-indole-2-carboxylate when metal ions were added, but the 4-7'-linked dimer 7-(2-carboxylato-5,6-dihydroxy-1H-indol-4-yl)-5,6-dihydroxy-1H-indole-2-carboxylate when tyrosinase was added. Defects in TYR result in various forms of albinism. Mutations in TYRP1 in mice result in brown fur, but mutations in the human gene result in a form of oculocutaneous albinism (OCA3).
